MNXR151325: L-arginine:2-oxoglutarate aminotransferase

Reaction: 5-guanidino-2-oxopentanoate + L-glutamate = 2-oxoglutarate + L-arginine
Mass and charge balanced.
Compounds:
- 5-guanidino-2-oxopentanoate (MNXM1037; chebi:58489), C6H11N3O3, charge 0, SMILES NC(=[NH2+])NCCCC(=O)C(=O)[O-]
- L-glutamate (MNXM741173; chebi:29985), C5H8NO4, charge -1, SMILES [NH3+][C@@H](CCC(=O)[O-])C(=O)[O-]
- 2-oxoglutarate (MNXM1368744; chebi:16810), C5H4O5, charge -2, SMILES O=C([O-])CCC(=O)C(=O)[O-]
- L-arginine (MNXM739527; chebi:32682), C6H15N4O2, charge 1, SMILES NC(=[NH2+])NCCC[C@H]([NH3+])C(=O)[O-]
EC numbers: 2.6.1; 2.6.1.125 (L-arginine:2-oxoglutarate transaminase)

The same reaction in each source database:
- KEGG R13305 (L-arginine:2-oxoglutarate aminotransferase): L-Arginine + 2-Oxoglutarate <=> 5-Guanidino-2-oxopentanoate + L-Glutamate
- MetaCyc RXN-7564: L-arginine + 2-oxoglutarate <=> L-glutamate + 5-guanidino-2-oxopentanoate
- Rhea 78819: L-arginine + 2-oxoglutarate = 5-guanidino-2-oxopentanoate + L-glutamate
- ModelSEED rxn24308 (RXN-7564.c): 2-Oxoglutarate + L-Arginine = L-Glutamate + 2-Oxo-5-guanidinopentanoate
